kaempferol glycoside biosynthesis (Arabidopsis)

Source: MetaCyc pathway diagram

Processes:
1. UDP-α-D-glucose + kaempferol => UDP + kaempferol-3-glucoside + H+
   catalysed by: AT4g01070; flavonol 3-O-glucosyltransferase; flavonol 3-O-glucosyltransferase (inhibited by 1-fluoro-2,4-dinitrobenzene, diacetyl, Fe2+, Zn2+, Cu2+, diethylpyrocarbonate, UDP, 2,4-dinitrobenzenesulfonyl chloride, tetranitromethane, N-bromosuccinimide, 5,5'-dithio-bis-2-nitrobenzoate); flavonol 3-O-glucosyltransferase (inhibited by UDP)
2. UDP-α-D-glucose + kaempferol-3-glucoside => UDP + kaempferol 3-O-β-D-glucosyl-(1->2)-glucoside + H+
   catalysed by: flavonol 3-O-glucoside glucosyltransferase (inhibited by UDP)
3. kaempferol 3-O-β-D-glucosyl-(1->2)-glucoside + UDP-β-L-rhamnose => UDP + kaempferol 3-O-rhamnosyl(1->2)glucoside-7-O-rhamnoside
   catalysed by: flavonol 7-O-rhamnosyltransferase
4. kaempferol-3-glucoside + UDP-α-D-glucose => UDP + kaempferol-3-gentiobioside
   catalysed by: flavonoid glucoside 1,6-glucosyltransferase (needs or is activated by (-)-methyl jasmonate); curcumin glucoside 1,6-glucosyltransferase (needs or is activated by (-)-methyl jasmonate)
5. kaempferol-3-gentiobioside + UDP-β-L-rhamnose => UDP + H+ + kaempferol-3-O-gentiobioside-7-O-rhamnoside
   catalysed by: flavonol 7-O-rhamnosyltransferase
6. UDP-β-L-rhamnose + kaempferol => UDP + H+ + kaempferol-3-rhamnoside
   catalysed by: flavonol-3-O-rhamnosyltransferase
7. kaempferol-3-rhamnoside + UDP-β-L-rhamnose => kaempferol-3-rhamnoside-7-rhamnoside + UDP
   catalysed by: flavonol 7-O-rhamnosyltransferase
8. kaempferol-3-glucoside + UDP-α-D-glucose => kaempferol 3,7-O-diglucoside + UDP
   catalysed by: flavonol 3-O-glucosyltransferase
9. UDP-β-L-rhamnose + kaempferol-3-glucoside => kaempferol-3-glucoside-7-rhamnoside + UDP
   catalysed by: flavonol 7-O-rhamnosyltransferase
10. UDP-α-D-glucose + kaempferol-3-rhamnoside => kaempferol 3-O-rhamnoside-7-O-glucoside + UDP
   catalysed by: UDP-glucose:flavonol-3-O-glycoside-7-O-glucosyltransferase
11. UDP-α-D-glucose + kaempferol => UDP + H+ + kaempferol 7-O-glucoside
   catalysed by: flavonol 3-O-glucosyltransferase; flavonol 7-O-glucosyltransferase / abscisic acid glucosyltransferase

Identifier: PWY-5320
